MNXR112139: acetyl-CoA:4-methylthio-2-oxobutanoate C-acetyltransferase (thioester-hydrolysing, carboxymethyl-forming)

Reaction: acetyl-CoA + 4-methylsulfanyl-2-oxobutanoate + H2O = H(+) + 2-(2-methylsulfanyl)ethylmalate + CoA
Mass and charge balanced.
Compounds:
- acetyl-CoA (MNXM1104266; chebi:57288), C23H34N7O17P3S, charge -4, SMILES CC(=O)SCCNC(=O)CCNC(=O)[C@H](O)C(C)(C)COP(=O)([O-])OP(=O)([O-])OC[C@H]1O[C@@H](N2C=NC3=C2N=CN=C3N)[C@H](O)[C@@H]1OP(=O)([O-])[O-]
- 4-methylsulfanyl-2-oxobutanoate (MNXM276; chebi:16723), C5H7O3S, charge -1, SMILES CSCCC(=O)C(=O)[O-]
- H2O (WATER; mnx:WATER), H2O, charge 0, SMILES [H]O[H]
- H(+) (MNXM1; mnx:PROTON), H, charge 1, SMILES [H+]
- 2-(2-methylsulfanyl)ethylmalate (MNXM3441; chebi:58816), C7H10O5S, charge -2, SMILES CSCCC(O)(CC(=O)[O-])C(=O)[O-]
- CoA (MNXM727276; chebi:57287), C21H32N7O16P3S, charge -4, SMILES CC(C)(COP(=O)([O-])OP(=O)([O-])OC[C@H]1O[C@@H](N2C=NC3=C2N=CN=C3N)[C@H](O)[C@@H]1OP(=O)([O-])[O-])[C@@H](O)C(=O)NCCC(=O)NCCS
EC numbers: 2.3.3.-; 2.3.3.17 (methylthioalkylmalate synthase)

The same reaction in each source database:
- KEGG R08619 (acetyl-CoA:4-methylthio-2-oxobutanoate C-acetyltransferase (thioester-hydrolysing, carboxymethyl-forming)): 4-Methylthio-2-oxobutanoic acid + Acetyl-CoA + H2O <=> 2-(2'-Methylthio)ethylmalic acid + CoA
- MetaCyc RXN-2202: 4-(methylsulfanyl)-2-oxobutanoate + acetyl-CoA + H2O => 2-[(2'-methylsulfanyl)ethyl]malate + coenzyme A + H+
- Rhea 25601: 4-methylsulfanyl-2-oxobutanoate + acetyl-CoA + H2O = 2-(2-methylsulfanyl)ethylmalate + CoA + H(+)
- ModelSEED rxn14004 (acetyl-CoA:4-methylthio-2-oxobutanoate C-acetyltransferase (thioester-hydrolysing, carboxymethyl-forming); R08619; acetyl-CoA:4-methylthio-2-oxobutanoate C-acetyltransferase(thioester-hydrolysing, carboxymethyl-forming)): H2O + Acetyl-CoA + 4-methylthio 2-oxobutyrate = CoA + H+ + 2-(2'-Methylthio)ethylmalate
- ModelSEED rxn23779 (RXN-2202.d; acetyl-CoA:4-methylthio-2-oxobutanoate C-acetyltransferase (thioester-hydrolysing, carboxymethyl-forming); acetyl-CoA:4-methylthio-2-oxobutanoate C-acetyltransferase(thioester-hydrolysing, carboxymethyl-forming)): H2O + Acetyl-CoA + 4-methylthio 2-oxobutyrate = CoA + H+ + 2-(2'-Methylthio)ethylmalate
